Pathway: L-arginine biosynthesis
Organism: Pseudomonas aeruginosa (strain ATCC 15692 / DSM 22644 / CIP 104116 / JCM 14847 / LMG 12228 / 1C / PRS 101 / PAO1)

Class: Amino-acid biosynthesis

Sub-pathway: L-ornithine and N-acetyl-L-glutamate from L-glutamate and N(2)-acetyl-L-ornithine (cyclic)
Step 1 of 1: Arginine biosynthesis bifunctional protein ArgJ, gene argJ (PA4402), UniProt Q9HW04, EC 2.3.1.35, 2.3.1.1
  N(2)-acetyl-L-ornithine + L-glutamate = N-acetyl-L-glutamate + L-ornithine [RHEA:15349]
  L-glutamate + acetyl-CoA = N-acetyl-L-glutamate + CoA + H(+) [RHEA:24292]
  Location: Cytoplasm
  Evidence for the pathway: by sequence model

Sub-pathway: N(2)-acetyl-L-ornithine from L-glutamate
Step 1 of 4: Amino-acid acetyltransferase, gene argA (PA5204), UniProt P22567, EC 2.3.1.1
  L-glutamate + acetyl-CoA = N-acetyl-L-glutamate + CoA + H(+) [RHEA:24292]
  Location: Cytoplasm
Step 1 of 4: Arginine biosynthesis bifunctional protein ArgJ, gene argJ (PA4402), UniProt Q9HW04, EC 2.3.1.35, 2.3.1.1
  N(2)-acetyl-L-ornithine + L-glutamate = N-acetyl-L-glutamate + L-ornithine [RHEA:15349]
  L-glutamate + acetyl-CoA = N-acetyl-L-glutamate + CoA + H(+) [RHEA:24292]
  Location: Cytoplasm
  Function: Catalyzes two activities which are involved in the cyclic version of arginine biosynthesis: the synthesis of N-acetylglutamate from glutamate and acetyl-CoA as the acetyl donor, and of ornithine by transacetylation between N(2)-acetylornithine and glutamate.
  Evidence for the pathway: by sequence model
Step 2 of 4: Acetylglutamate kinase, gene argB (PA5323), UniProt Q9HTN2, EC 2.7.2.8
  N-acetyl-L-glutamate + ATP = N-acetyl-L-glutamyl 5-phosphate + ADP [RHEA:14629]
  Location: Cytoplasm
  Evidence for the pathway: by sequence model
Step 3 of 4: N-acetyl-gamma-glutamyl-phosphate reductase, gene argC (PA0662), UniProt Q9I5Q9, EC 1.2.1.38
  N-acetyl-L-glutamate 5-semialdehyde + phosphate + NADP(+) = N-acetyl-L-glutamyl 5-phosphate + NADPH + H(+) [RHEA:21588]
  Location: Cytoplasm
  Function: Catalyzes the NADPH-dependent reduction of N-acetyl-5-glutamyl phosphate to yield N-acetyl-L-glutamate 5-semialdehyde.
  Evidence for the pathway: by sequence model
Step 4 of 4: Succinylornithine transaminase/acetylornithine aminotransferase, gene aruC (PA0895), UniProt O30508, EC 2.6.1.11, 2.6.1.81
  N(2)-succinyl-L-ornithine + 2-oxoglutarate = N-succinyl-L-glutamate 5-semialdehyde + L-glutamate [RHEA:16953] PMID:9393691
  N(2)-acetyl-L-ornithine + 2-oxoglutarate = N-acetyl-L-glutamate 5-semialdehyde + L-glutamate [RHEA:18049] PMID:9393691
  Cofactors: pyridoxal 5'-phosphate
  Location: Cytoplasm

Sub-pathway: carbamoyl phosphate from bicarbonate
Step 1 of 1: Carbamoyl phosphate synthase small chain, gene carA (PA4758), UniProt P38098, EC 6.3.5.5
  hydrogencarbonate + L-glutamine + 2 ATP + H2O = carbamoyl phosphate + L-glutamate + 2 ADP + phosphate + 2 H(+) [RHEA:18633]
  L-glutamine + H2O = L-glutamate + NH4(+) [RHEA:15889]
  Evidence for the pathway: by sequence model
Step 1 of 1: Carbamoyl phosphate synthase large chain, gene carB (PA4756), UniProt P38100, EC 6.3.4.16, 6.3.5.5
  hydrogencarbonate + L-glutamine + 2 ATP + H2O = carbamoyl phosphate + L-glutamate + 2 ADP + phosphate + 2 H(+) [RHEA:18633]
  hydrogencarbonate + NH4(+) + 2 ATP = carbamoyl phosphate + 2 ADP + phosphate + 2 H(+) [RHEA:18029]
  Cofactors: Mg(2+), Mn(2+)
  Function: Large subunit of the glutamine-dependent carbamoyl phosphate synthetase (CPSase). CPSase catalyzes the formation of carbamoyl phosphate from the ammonia moiety of glutamine, carbonate, and phosphate donated by ATP, constituting the first step of 2 biosynthetic pathways, one leading to arginine and/or urea and the other to pyrimidine nucleotides. The large subunit (synthetase) binds the substrates ammonia (free or transferred from glutamine from the small subunit), hydrogencarbonate and ATP and carries out an ATP-coupled ligase reaction, activating hydrogencarbonate by forming carboxy phosphate which reacts with ammonia to form carbamoyl phosphate.
  Evidence for the pathway: by sequence model

Sub-pathway: L-arginine from L-ornithine and carbamoyl phosphate
Step 1 of 3: Ornithine carbamoyltransferase, anabolic, gene argF (PA3537), UniProt P11724, EC 2.1.3.3
  carbamoyl phosphate + L-ornithine = L-citrulline + phosphate + H(+) [RHEA:19513]
  Location: Cytoplasm
  Function: Reversibly catalyzes the transfer of the carbamoyl group from carbamoyl phosphate (CP) to the N(epsilon) atom of ornithine (ORN) to produce L-citrulline, which is a substrate for argininosuccinate synthetase (ArgG) involved in the final step in arginine biosynthesis.
  Evidence for the pathway: curator inference (PMID:4962140)
Step 2 of 3: Argininosuccinate synthase, gene argG (PA3525), UniProt Q9HY84, EC 6.3.4.5
  L-citrulline + L-aspartate + ATP = 2-(N(omega)-L-arginino)succinate + AMP + diphosphate + H(+) [RHEA:10932]
  Location: Cytoplasm
  Evidence for the pathway: by sequence model
Step 3 of 3: Argininosuccinate lyase, gene argH (PA5263), UniProt P50987, EC 4.3.2.1
  2-(N(omega)-L-arginino)succinate = fumarate + L-arginine [RHEA:24020]
  Location: Cytoplasm
  Evidence for the pathway: by sequence model
